Interleukin-27 complex
Organism: Homo sapiens
Complex Portal accession: CPX-8822
Also called: IL-30-IL-27B complex; IL27A-IL27B complex; IL-27A-IL-27B complex; IL-30-EBV3 complex
Assembly: Heterodimer

A member of the IL12/IL6 family of cytokines, IL27 is a heterodimer comprised of a p28 four-alpha helical cytokine subunit non-covalently linked to a compact soluble receptor subunit, which serve as the alpha- and beta-subunits of the cytokine, respectively. Binds to a heterodimeric receptor to form the Interleukin27 ligand-receptor complex (CPX-8836) to activate either the JAK/STAT or the p38 MAPK/ERK signaling cascade. A pleiotropic cytokine with both anti- and pro-inflammatory activity, it is capable of exerting both innate and adaptive immune responses. Functions to restrain T cell-mediated inflammation and plays an important role in immune homeostasis through its ability to: modify CD4+ and CD8+ T cell effector functions, promote T regulatory (Treg) responses, mobilize a suppressive transcriptional network through activation of SOCS (suppressors of cytokine signalling), downregulate proinflammatory cytokines IFNG (P01579), TNF (P01375) and IL17, and induce the production of anti-inflammatory cytokine IL10 by T cells. Interestingly, IL27 suppresses IL10 production by human monocytes. IL27A is secreted bound to IL27B mainly by antigen presenting cells (APCs) such as monocytes, macrophages and dendritic cells (DCs). Varying levels of IL-27 is also secreted by other cells such as myeloid-derived supressor cells, CD4+, CD8+ T cells, osteoclasts and activated B cells. Specific signaling stimulation, including Toll-like receptor (TLR9) and lipopolysaccharides (LPS) also regulates IL-27 expression. IL27 possesses both pro-tumourigenic and anti-tumourigenic functions. IL27 induction of IL10 in T cells, leads to IL-10 inhibiting antitumor immunity. It is considered therapeutically important due to its ability to induce inhibitory receptors.

Gene Ontology: interleukin-27 receptor binding (GO:0045523); signaling receptor binding (GO:0005102); extracellular region (GO:0005576); regulation of T cell proliferation (GO:0042129)

Components:
1. EBI3 (Interleukin-27 subunit beta, UniProt Q14213), 1 copy
2. IL27 (Interleukin-27 subunit alpha, UniProt Q8NEV9), 1 copy

Disease: Thought to have potential as a candidate biomarker for the diagnosis of patients with sepsis in combination with other clinical tests. Sepsis [HP:0100806], results from complications arising from severe infection, severe trauma, burns, shock, or surgery, leading to septic shock and multiple organ dysfunction syndromes (MODS).; IL-27 is thought to protect the brain from ischemia reperfusion injury [EFO:0002687] induced neuronal apoptosis. IL-27 binding to gp130 increases the phosphorylation of STAT3 to promote the expression of Bcl2, an anti-apoptotis protein.
Reactome: R-HSA-448442
Evidence: physical interaction evidence used in manual assertion (ECO:0000353); wwpdb:7ZXK
References: PMID 35579417, PMID 34045653, PMID 34079555, PMID 36930708, PMID 36261006